Automatic matches of the figure's words to Homo sapiens gene names (unchecked): FER, PAEP, PREP, PTPN22, BAK1, RAB27A, RAMAC, CCDC26

Caption: Extracellular pH sensing mechanisms mediated by small peptides (SPs) in plants This figure illustrates pH‐dependent signaling pathways mediated by SPs that regulate root growth and immune responses in plants. In extracellular acidic environments, CLE45 interacts with BAM3, inhibiting root growth while promoting protophloem differentiation. This interaction is pH‐sensitive, with specific residues, such as an arginine at position 4, playing a crucial role in recognition by BAM3. RGF1 peptides, which are essential for RAM activity, show high responsiveness to pH changes. Under acidic conditions, sulfotyrosine modifications enhance RGF1 binding to RGFR receptors, promoting root elongation and cell division in the RAM. In contrast, alkaline conditions weaken this binding, reducing RAM activity and shifting plant responses toward defense, including immune activation. In alkaline environments, PEP1 undergoes deprotonation, increasing its affinity for PEPR and thereby activating immune responses. RALF peptides induce extracellular alkalinization, enhance salt tolerance by maintaining cell wall integrity, and promote immune responses, such as those induced by RALF22. This figure underscores the pivotal role of pH‐sensitive SPs in balancing growth and stress responses in plants. MAPKs, mitogen‐activated protein kinases; RGF, root growth factor; CLE, CLAVATA3/ESR‐related peptide; PEPR, PEP receptor; RALF, rapid alkalinization factor; BAM3, Barely Any Meristem 3; FER, feronia; RAM, root apical meristem; PEPs, plant elicitor peptides
Paper: Decoding small peptides: Regulators of plant growth and stress resilience. Fei Xiao, et al. J Integr Plant Biol. 2025 Mar 10;67(3). PMC11951405, F8
Pathway figure: Extracellular pH sensing mechanisms mediated by small peptides (SPs) in plants This figure illustrates pH‐dependent signaling pathways mediated by SPs that regulate root growth and immune responses in plants
